Kinetic measurements of one enzymatic reaction
Catharanthus roseus: Acyltransferases (EC 2.3.1), TAT (A0A2K8FQU5). Source: A BAHD acyltransferase catalyzing 19-O-acetylation of tabersonine derivatives in roots of Catharanthus roseus enables combinatorial synthesis of monoterpene indole alkaloids (PMID 29438577).
  - forward direction; tissue root; recombinant; 30 °C; Km(Acetyl-CoA) 5e-06 ± 5e-07 M, concentration(unknown compound) 0.005 mg/ml, concentration(Minovincinine) 0.0003 M, kcat/Km(Acetyl-CoA) 2.6e+05 M^-1 s^-1, kcat 1.44 ± 0.07 s^-1, Vmax 1.4e-07 ± 7e-09 M s^-1, concentration(Acetyl-CoA) 0 to 0.0008 M
  - forward direction; tissue root; recombinant; 30 °C; concentration(unknown compound) 0.005 mg/ml, Vmax 1.3e-07 ± 1e-09 M s^-1, concentration(Acetyl-CoA) 0.0005 M, concentration(Minovincinine) 0 to 0.0005 M, kcat 1.31 ± 0.01 s^-1, Km(Minovincinine) 9e-06 ± 3e-07 M, kcat/Km(Minovincinine) 1.47e+05 M^-1 s^-1
Catharanthus roseus: Acyltransferases (EC 2.3.1), MAT (Q8GZU0). Source: A BAHD acyltransferase catalyzing 19-O-acetylation of tabersonine derivatives in roots of Catharanthus roseus enables combinatorial synthesis of monoterpene indole alkaloids (PMID 29438577).
  - forward direction; recombinant; 30 °C; concentration(unknown compound) 0.05 mg/ml, Km(Acetyl-CoA) 6e-06 ± 5e-07 M, kcat/Km(Acetyl-CoA) 2500 M^-1 s^-1, kcat 0.014 ± 0.001 s^-1, concentration(Acetyl-CoA) 0 to 0.0008 M, concentration(Minovincinine) 0.0003 M, Vmax 1.4e-08 ± 1e-09 M s^-1
  - forward direction; recombinant; 30 °C; concentration(Acetyl-CoA) 0.0005 M, Km(Minovincinine) 2.8e-05 ± 3e-06 M, concentration(unknown compound) 0.05 mg/ml, kcat/Km(Minovincinine) 710 M^-1 s^-1, concentration(Minovincinine) 0 to 0.0005 M, kcat 0.02 ± 0.002 s^-1, Vmax 1e-09 ± 3e-10 M s^-1

Reaction: Acetyl-CoA + Minovincinine <-> Coenzyme A + Echitovenine (SABIO-RK)